P2ry13 (MGI:MGI:1921441)
GO-CAM causal activity model. Organism: Mus musculus.

Annotated activities:
- P2ry13 acts causally upstream of or within obsolete cellular response to organic cyclic compound [direct assay: PMID 23479225]
Other statements:
- P2ry13 (located in endoplasmic reticulum (part of enterocyte; part of intestine)) [direct assay: PMID 19359471]
- P2ry13 (located in endoplasmic reticulum) [direct assay: PMID 16336229]